Pathway figure: Signaling Pathway and Small-Molecule Drug Discovery of FGFR: A Comprehensive Review
Paper: Signaling Pathway and Small-Molecule Drug Discovery of FGFR: A Comprehensive Review. Jia Zheng, et al. Front Chem. 2022;10:860985. PMC9046545, F4
Text mining of the figure suggests these Homo sapiens genes: FGFR1, FGFR2, FGFR3, FGFR4
Text mining of the figure suggests these Mus musculus genes: Fgfr1, Fgfr2, Fgfr3, Fgfr4

Caption: Main abnormalities in FGFRs and their frequency in related cancers.
